Pathway figure: Schematic illustrating key differences in brain metabolic fate of glucose and its non- metabolizable surrogate analog 2-deoxy-D-glucose (2DG) and its radiolabeled form 18F-fluoro- 2-deoxy-D-glucose (FDG)
Paper: Vascular dysfunction – the disregarded partner of Alzheimer’s disease. Melanie D. Sweeney, et al. Alzheimers Dement. 2019 Jan;15(1):158-167. PMC6338083, Figure 2
Possible Homo sapiens genes, matched automatically to the figure's text: SLC2A1, SMUG1

Caption: Glucose, a key energy metabolite in the brain, is transported across the blood-brain barrier (BBB) via endothelial-specific glucose transporter-1 (GLUT1) hexose transporter. After uptake by brain cells, glucose undergoes glycolysis followed by Krebs cycle and oxidative metabolism providing the fuel for physiological brain functions through the generation of high-energy adenosine-3 phosphate (ATP) molecules, the foundation for neuronal and non-neuronal cell maintenance and the generation of neurotransmitters. On the other hand, glucose surrogate analogs 2DG and FDG, although still transported across the BBB via GLUT1 hexose transporter, cannot enter the glycolytic pathway or Krebs cycle in brain. After the initial hexokinase step, 2DG- 6P and FDG-6P get trapped in the brain, because they are not substrates for glucose-6P isomerase, which is a necessary metabolic step in the glycolytic pathway. Therefore, 2DG and FDG are not metabolized by the glycolytic pathway or Krebs cycle, do not generate any ATP energy-donor molecules in brain, and their net metabolic rate in brain is zero joules.
